Organism: Homo sapiens
Assembly: Heterooligomer

Components:
1. FAD (CHEBI:16238), 40 copies
2. thiamine(1+) diphosphate(3-) (CHEBI:58937)
3. (R)-lipoate (CHEBI:83088), 80 copies
4. PDHX (Pyruvate dehydrogenase protein X component, mitochondrial, UniProt O00330), 20 copies
5. DLD (Dihydrolipoyl dehydrogenase, mitochondrial, UniProt P09622), 40 copies
6. DLAT (Dihydrolipoyllysine-residue acetyltransferase component of pyruvate dehydrogenase complex, mitochondrial, UniProt P10515), 40 copies
7. PDHB (Pyruvate dehydrogenase E1 component subunit beta, mitochondrial, UniProt P11177), 80 copies
8. PDHA2 (Pyruvate dehydrogenase E1 component subunit alpha, testis-specific form, mitochondrial, UniProt P29803), 80 copies

Disease: Pyruvate dehydrogenase deficiency (PDH) [MONDO:0019169]: an enzymatic defect causing primary lactic acidosis in children. It is associated with a broad clinical spectrum ranging from fatal lactic acidosis in the newborn to chronic neurologic dysfunction with structural abnormalities in the central nervous system without systemic acidosis.
EC: 1.2.4.1, 1.8.1.4, 2.3.1.12
Rhea reactions: RHEA:19189, RHEA:15045, RHEA:17017
Reactome: R-HSA-210342, R-HSA-6792587, R-HSA-70070
PDB structures: 2f5z, 1ZY8
Evidence: biological system reconstruction evidence based on inference from background scientific knowledge used in manual assertion (ECO:0005547)
References: PMID 16436377, PMID 19081061, PMID 19240034, PMID 24534072, PMID 29608861

Complex: Mitochondrial pyruvate dehydrogenase complex, testis-specific variant
Complex Portal accession: CPX-6242
Also called: PDH complex; Pyruvate dehydrogenase complex (lipoamide)

Mitochondrial matrix enzyme that converts pyruvate to acetyl-CoA and CO2. This provides a metabolic connection between glycolysis, whose end product is pyruvate, and the tricarboxylic acid cycle, which starts with acetyl-CoA. Pyruvate dehydrogenase (PDH) activity is negatively regulated via phosphorylation of its PDHA2 subunit. In the reaction mediated by the PDH complex, pyruvate becomes covalently linked to the thiamine diphosphate (TPP) cofactor of E1 (PDHA2 and PDHB), creating 2-alpha-hydroxy-ethyl-TPP. The alpha-hydroxy group of 2-alpha-hydroxy-ethyl-TPP is subsequently oxidized, creating an acetyl group that becomes bound to the dihydrolipoyllysine group of E2 (DLAT). DLAT transfers this acetyl group to CoA to generate acetyl-CoA.

Properties: Pyruvate dehydrogenase consists of five subunits that are assembled into a large heteromultimer of 8-9 megadaltons. The core is comprised of 40 copies of DLAT (also known as E2; dihydrolipoamide acyltransferase) and 20 copies of PDHX E3-binding protein that form a pentagonal dodecahedron. Twenty copies of DLD dimers (also known as E3; dihydrolipoamide dehydrogenase) are attached to the DLAT core via the binding protein PDHX. A variable number, approximately 40 PDHA2 and PDHB (also known as E1 alpha and E1 beta, respectively) heterotetramers bind to the DLAT core.

Gene Ontology: pyruvate dehydrogenase complex (GO:0045254); dihydrolipoyl dehydrogenase activity (GO:0004148); pyruvate dehydrogenase (acetyl-transferring) activity (GO:0004739); dihydrolipoyllysine-residue acetyltransferase activity (GO:0004742); acetyl-CoA biosynthetic process from pyruvate (GO:0006086); mitochondrion (GO:0005739)